Pathway figure: Metabolic consequences of fumarate hydratase gene deletion in Plasmodium
Paper: Biochemical characterization and essentiality of Plasmodium fumarate hydratase. Vijay Jayaraman, et al. J Biol Chem. 2018 Apr 20;293(16):5878-5894. PMC5912476, Figure 8

Caption: Metabolic consequences of fumarate hydratase gene deletion in Plasmodium. Dashed arrows indicate the flow of metabolites into a pathway, and the dotted arrows indicate transport across compartments. Gray arrows show possible metabolic consequences of fh gene deletion (see text for explanation). AAT, aspartate aminotransferase; HGPRT, hypoxanthine-guanine phosphoribosyltransferase; MDH, malate dehydrogenase, MQO, malate-quinone oxidoreductase; PEPCK, phosphoenolpyruvate carboxykinase; α-Kg, α-ketoglutarate; Hyp, hypoxanthine; PEP, phosphoenolpyruvate; PRPP, phosphoribosyl 5′-pyrophosphate, SAMP, succinyl-AMP, UQ, ubiquinone, UQH, ubiquinol.
